Terminal pathway of complement
Signed pathway graph from Reactome. Organism: Homo sapiens.

C5b:C6 complex is a complex of C5b, C6
C5b:C6:C7 complex is a complex of C5b:C6 complex, C7
C5b:C6:C7 complex activates or gives rise to (+) C5b:C6:C7 complex
C5b:C6:C7:C8 complex is a complex of C8, C5b:C6:C7 complex
C5b:C6:C7:C8: 12xC9 membrane attack complex is a complex of C5b:C6:C7:C8 complex, C9

Genes (3): C6, C7, C9